EC 1.1.1.308: sulfopropanediol 3-dehydrogenase

Other names: dihydroxypropanesulfonate 3-dehydrogenase
Class: Oxidoreductases (EC 1.-.-.-) > Acting on the CH-OH group of donors (EC 1.1.-.-) > With NAD(+) or NADP(+) as acceptor (EC 1.1.1.-)
Reaction catalysed:
- (2R)-3-sulfopropanediol + 2 NAD(+) + H2O = (2R)-3-sulfolactate + 2 NADH + 3 H(+)
Rhea reactions: (2R)-3-sulfopropanediol + 2 NAD(+) + H2O = (2R)-3-sulfolactate + 2 NADH + 3 H(+) (RHEA:28074)
Comments:
- The enzyme is involved in degradation of (R)-2,3-dihydroxypropanesulfonate.
Cofactors recorded on its proteins: Zn(2+) (2)

Swiss-Prot proteins (2 in 2 organisms):
- Cupriavidus pinatubonensis (strain JMP 134 / LMG 1197) (Cupriavidus necator (strain JMP 134)): hpsN (Q46N53)
- Ruegeria pomeroyi (strain ATCC 700808 / DSM 15171 / DSS-3) (Silicibacter pomeroyi): hpsN (Q5LVV1)
